4-carbamoyl-2-[(E)-[(3S,4R,5R)-3,4,5,6-tetrahydroxy-2-oxohexylidene]amino]butanoate (cpd45991) in ModelSEED biochemistry

formula C11H17N2O8, charge -1, mass 305.264; SMILES NC(=O)CCC(/N=C/C(=O)[C@@H](O)[C@H](O)[C@H](O)CO)C(=O)[O-]; InChIKey FCSZZIITSGFJDA-HQHYWEDVSA-M

MetaCyc CPD-25249

Formed in:
- L-Glutamine + D-glucosone => H2O + H+ + 4-carbamoyl-2-[(E)-[(3S,4R,5R)-3,4,5,6-tetrahydroxy-2-oxohexylidene]amino]butanoate (rxn58346)
- O2 + N-(1-deoxy-D-fructos-1-yl)-L-glutamine => H2O2 + H+ + 4-carbamoyl-2-[(E)-[(3S,4R,5R)-3,4,5,6-tetrahydroxy-2-oxohexylidene]amino]butanoate (rxn60589)